Arylamine metabolism
Organism: Bos taurus. WikiPathways WP993.
This pathway was inferred from Homo sapiens pathway WP694 with a 72.0% conversion rate.
Classified as: arylamine metabolic pathway; metabolic pathway of secondary metabolites

Steps of the pathway (the order is not curated; it follows the arrows of the diagram):
1. Arylamine is converted to Arylamine N-glucuronide (catalysed by UGT1A9:UGT1A4 complex)
2. Arylamine + Acetyl-CoA is converted to N-Acetylarylamine + Coenzyme A (catalysed by 2xNAT1 complex; PMID 7889851)
3. Arylamine is converted to N-aryl sulfamic acid
4. Arylamine is converted to N-hydroxyarylamine (catalysed by CYP1A2; PMID 7889851)
5. N-Acetylarylamine is converted to Arylamine (catalysed by Deacetylase)
6. N-Acetylarylamine is converted to N-hydroxy-N-acetylamine (catalysed by CYP1A2; PMID 7889851)
7. N-hydroxy-N-acetylamine leads to N-hydroxyarylamine (catalysed by Deacetylase)
8. N-hydroxy-N-acetylamine is converted to O-acetylarylamine (catalysed by 2xNAT1 complex; PMID 7889851)
9. N-hydroxyarylamine is converted to Arylamine N,O-sulfate (catalysed by 2xSULT1A1 complex; PMID 7834621)
10. N-hydroxyarylamine is converted to O-acetylarylamine (catalysed by 2xNAT1 complex; PMID 7889851)
11. O-acetylarylamine leads to DNA adducts (dashed line; PMID 7889851)

Gene products (4): UGT1A4, CYP1A2, NAT1, SULT1A1

Small molecules: N-Acetylarylamine (HMDB0001250), O-acetylarylamine, N-aryl sulfamic acid, Acetyl-CoA (HMDB0001206), Arylamine, N-hydroxyarylamine, Arylamine N-glucuronide, N-hydroxy-N-acetylamine, Coenzyme A (HMDB0001423), Arylamine N,O-sulfate

Diagram labels: O-acetylation; N,O-Transacetylation
References:
- Meyer UA (1994) Polymorphism of human acetyltransferases. Environ Health Perspect. PMID 7889851
- Chou HC et al. (1995) Metabolic activation of N-hydroxy arylamines and N-hydroxy heterocyclic amines by human sulfotransferase(s). Cancer Res. PMID 7834621